Reaction: 2 diphosphate (MNXM11) + Cyclic diadenosine monophosphate (MNXM149004) = 2 ATP (MNXM3)
Not balanced or not checked.
Compounds:
- diphosphate (MNXM11; chebi:33019), HO7P2, charge -3, SMILES [H]OP(=O)([O-])OP(=O)([O-])[O-]
- Cyclic diadenosine monophosphate (MNXM149004; biggM:cdiamp)
- ATP (MNXM3; chebi:30616), C10H12N5O13P3, charge -4, SMILES NC1=NC=NC2=C1N=CN2[C@@H]1O[C@H](COP(=O)([O-])OP(=O)([O-])OP(=O)([O-])[O-])[C@@H](O)[C@H]1O

The same reaction in each source database:
- BiGG: 2 Diphosphate + Cyclic diadenosine monophosphate = 2 ATP C10H12N5O13P3

Names: Diadenylate cyclase

Source identifiers: BiGG DADNC
MetaNetX MNXR97078
